Swainston2016 - Reconstruction of human metabolic network (Recon 2.2) (BioModels MODEL1603150001): Alanine and aspartate metabolism
Organism: Homo sapiens
16 reactions and 13 genes.

- L-alanine + glyoxylate → pyruvate + glycine in the mitochondrion. alanine-glyoxylate transaminase (irreversible), mitochondrial (EC 2.6.1.44), encoded by ETNPPL [HGNC:14404] or AGXT2 [HGNC:14412]. PMID 15240345, 9038835, 9783918.
- L-alanine + glyoxylate → glycine + pyruvate in the peroxisome. alanine-glyoxylate transaminase (irreversible), (peroxisomal) (EC 2.6.1.44), encoded by AGXT [HGNC:341]. PMID 1703535, 9038835, 9783918.
- water + L-asparagine → L-aspartate(1-) + ammonium in the mitochondrion. L-asparaginase (mitochondrial) (EC 3.5.1.1), encoded by ASRGL1 [HGNC:16448]. PMID 11984834.
- L-aspartate(1-) + acetyl-CoA(4-) → proton + coenzyme A(4-) + N-acetyl-L-aspartate(2-) in the mitochondrion. aspartate N-acetyltransferase, mitochondrial (EC 2.3.1.17), no gene assigned. PMID 11279290.
- acetyl-CoA(4-) + L-alanine ⇌ proton + coenzyme A(4-) + N-acetyl-L-alanine in the mitochondrion. RE2031 (EC 2.3.1.1), no gene assigned. PMID 12459178, 12594532.
- 2-oxoglutarate(2-) + L-aspartate(1-) ⇌ L-glutamate(1-) + oxaloacetate(2-) in the mitochondrion. aspartate transaminase (EC 2.6.1.1), encoded by GOT2 [HGNC:4433]. PMID 6930651.
- dioxygen + water + D-aspartate(1-) → hydrogen peroxide + ammonium + oxaloacetate(2-) in the peroxisome. D-aspartate oxidase, peroxisomal (EC 1.4.3.1), encoded by DDO [HGNC:2727]. PMID 12209855, 9820813.
- water + N-acetyl-L-aspartate(2-) → L-aspartate(1-) + acetate in the cytoplasm. N-Acetyl-L-aspartate amidohydrolase (EC 3.5.1.15), encoded by ACY3 [HGNC:24104] or ASPA [HGNC:756]. PMID 8252036.
- water + N-acetyl-L-alanine ⇌ acetate + L-alanine in the cytoplasm. RE2642 (EC 3.5.1.14), no gene assigned. PMID 9518469.
- L-alanine ⇌ D-alanine in the cytoplasm. alanine racemase (EC 5.1.1.1), no gene assigned.
- L-alanine + glutathionate(1-) ⇌ L-cysteinylglycine + gama-L-glutamyl-L-alanine in the cytoplasm. RE1473 (EC 2.3.2.2), no gene assigned. PMID 7892271.
- ATP(4-) + L-aspartate(1-) + L-citrulline → proton + AMP(2-) + diphosphate(3-) + (N(omega)-L-arginino)succinate(1-) in the cytoplasm. argininosuccinate synthase (EC 6.3.4.5), encoded by ASS1 [HGNC:758].
- (N(omega)-L-arginino)succinate(1-) ⇌ fumarate(2-) + L-argininium(1+) in the cytoplasm. argininosuccinate lyase (EC 4.3.2.1), encoded by ASL [HGNC:746]. PMID 11747432, 12408190, 3463959.
- water + ATP(4-) + L-aspartate(1-) + L-glutamine → proton + L-glutamate(1-) + AMP(2-) + diphosphate(3-) + L-asparagine in the cytoplasm. asparagine synthase (glutamine-hydrolysing) (EC 6.3.5.4), encoded by ASNS [HGNC:753]. PMID 2564390, 2886907.
- water + L-asparagine → ammonium + L-aspartate(1-) in the cytoplasm. L-Asparagine amidohydrolase Alanine and aspartate metabolism / Cyanoamino acid metabolism / Nitrogen metabolism EC:3.5.1.1 EC:3.5.1.38, encoded by ASPG [HGNC:20123]. PMID 4311065, 4894450.
- 2-oxoglutarate(2-) + L-aspartate(1-) ⇌ L-glutamate(1-) + oxaloacetate(2-) in the cytoplasm. aspartate transaminase (EC 2.6.1.1), encoded by GOT1 [HGNC:4432]. PMID 2225456, 6930651.

Genes: ETNPPL, AGXT2, AGXT, ASL, ASS1, ASRGL1, ASNS, GOT1, GOT2, DDO, ACY3, ASPA, ASPG